# Benign neoplasm of adrenal gland
Organism: Homo sapiens
Source: DisGeNet, disease

Members (21):
BAP1, EGLN1, EGLN2, EPAS1, FH, GDNF, KIF1B, KMT2D, MAX, MDH2, MERTK, MET, MITF, RET, SDHA, SDHAF2, SDHB, SDHC, SDHD, TMEM127, VHL